A compound

Properties
- Formula: C8H19O3PS2
- Exact mass: 258.0513
- Mol weight: 258.3384

Classification
- Pesticides > Obsolete pesticides > Insecticides > Organophosphorus insecticides

Name of this compound: Demeton-O
KEGG compound C18977

Cross-references
- CAS: 298-03-3
- PubChem: 124489649
- ChEBI: 82116
